Alkylphosphonate (cpd03729) in ModelSEED biochemistry

formula HO4PR, charge -1, mass 97.0

KEGG C06235

Formed in:
- H2O [inside] + ATP [inside] + Alkylphosphonate [outside] => ADP [inside] + Phosphate [inside] + H+ [inside] + Alkylphosphonate [inside] (rxn05191)
Consumed in:
- TRHL + Alkylphosphonate <=> Trehalose 6-phosphate (rxn06241, EC 2.7.1.69)
- Phenol + Alkylphosphonate <=> Phenylphosphate + RH (rxn06946, EC 2.7.1.-, 2.7.9.-)